Pathway figure: Anti-aging mechanisms of metformin: From metabolic controller of longevity to the sentinel of epigenetic information
Paper: Metformin: Sentinel of the Epigenetic Landscapes That Underlie Cell Fate and Identity. Javier A. Menendez. Biomolecules. 2020 May;10(5):780. PMC7277648, Figure 1
Possible Homo sapiens genes, matched automatically to the figure's text: SIRT1, OGT, OGA, MTOR

Caption: Anti-aging mechanisms of metformin: From metabolic controller of longevity to the sentinel of epigenetic information. (A) The insulin/insulin-like growth factor 1 (IGF-1) signaling pathway has prominent aging-modulating effects, which are coupled with the activation status of central nutrient sensors such as sirtuins, AMP-activated protein kinase (AMPK), and mammalian Target Of Rapamycin (mTOR); the ability of metformin to block the insulin/IGF1 signaling while promoting proficient nutrient-sensing pathways (e.g., by activating Sirtuin-1 (SIRT1) and AMPK while suppressing mTOR) can promote organismal metabolic fitness to suppress aging-associated diseases. (B) Chromatin-modifying enzymes that catalyze aging-accompanying epigenetic alterations utilizes substrates and cofactors generated by intermediate metabolism; the ability of metformin to regulate the abundance of epimetabolites and/or the activation status of certain epigenetic writers and erasers can directly impact the link between metabolism and the epigenetic control of aging. (C) In the context of a reformulated Waddington’s landscape that incorporates the information-theoretic nature of the epigenome [,,,], the ultimate anti-aging mechanism of metformin might involve the global preservation of the epigenome architecture, thereby ensuring cell fate commitment and phenotypic outcomes despite the challenging effects of aging noise.
